Type: synthetic organic

Targets:
BLK proto-oncogene, Src family tyrosine kinase [BLK] (inhibitor, inhibition; pIC50 8.6; human; PMID 24915291)
BMX non-receptor tyrosine kinase [BMX] (inhibitor, inhibition; pIC50 8.7; human; PMID 24915291)
Bruton tyrosine kinase [BTK] (inhibitor, inhibition; pIC50 8.4; human; PMID 24915291)
tec protein tyrosine kinase [TEC] (inhibitor, inhibition; pIC50 8.1; human; PMID 24915291)
TXK tyrosine kinase [TXK] (inhibitor, inhibition; pIC50 8.7; human; PMID 24915291)

Ligand: compound 31 [PMID: 24915291]